SUMF1: pathway-derived functional interactions
Reactome functional interaction network. Organism: Homo sapiens.

SUMF1 is functionally linked, without direction, to [catalysis, inhibition] ARSA, ARSB, ARSD, ARSF, ARSG, ARSH, ARSI, ARSJ, ARSK, ARSL, STS.
SUMF1 is functionally linked, without direction, to [same complex, same reaction, shared input] SUMF2.